# Gdf11
Organism: Mus musculus
Protein name: Growth/differentiation factor 11

Receptors in cell-cell communication lists:
Acvr1b (Activin receptor type-1B): listed by Baccin 2020, Cain 2020, CellTalkDB, ConnectomeDB2025, NicheNet v1, OmniPath ligrecextra, Skelly 2018, Yuzwa 2016; inferred from the human pair; stimulation; Cytokine; secreted ligand; curators' verdict: not expressed; PMID 28257634, 12414726
Acvr2b (Activin receptor type-2B): listed by Baccin 2020, Cain 2020, CellTalkDB, ConnectomeDB2025, NicheNet v1, OmniPath ligrecextra, Skelly 2018, Yuzwa 2016; stimulation; Cytokine; secreted ligand; curators' verdict: not expressed; PMID 31315975, 12414726, 16845371, 16446785, 23331499, 21054789, 33961781
Acvr2a (Activin receptor type-2A): listed by Baccin 2020, Cain 2020, CellTalkDB, ConnectomeDB2025, NicheNet v1, OmniPath ligrecextra, Skelly 2018; stimulation; Cytokine; secreted ligand; curators' verdict: not expressed; PMID 12414726, 35643319
Acvr1c (Activin receptor type-1C): listed by CellTalkDB, ConnectomeDB2025, LIANA mouse consensus, NicheNet v1, Yuzwa 2016; inferred from the human pair; predicted; PMID 16845371
Tgfbr1 (TGF-beta receptor type-1): listed by CellTalkDB, ConnectomeDB2025, NicheNet v1; inferred from the human pair; predicted; PMID 27340210, 16845371
Acvr1b+Acvr2b: listed by CellChatDB v2, LIANA mouse consensus; GDF signalling; secreted signaling; KEGG: mmu04350
Antxr1 (Anthrax toxin receptor 1): listed by LIANA mouse consensus, NicheNet v1; predicted
Bmpr1a (Bone morphogenetic protein receptor type-1A): listed by LIANA mouse consensus, OmniPath ligrecextra; PMID 32196115
Bmpr1b (Bone morphogenetic protein receptor type-1B): listed by LIANA mouse consensus, OmniPath ligrecextra; PMID 32196115
Bmpr2 (Bone morphogenetic protein receptor type-2): listed by LIANA mouse consensus, OmniPath ligrecextra; PMID 32196115
Actr2 (Actin-related protein 2): listed by LIANA mouse consensus
Acvr1b+Acvr2a: listed by LIANA mouse consensus
Acvr2a+Tgfbr1: listed by LIANA mouse consensus
Acvr2b+Tgfbr1: listed by LIANA mouse consensus
Tgfbr1+Acvr2a: listed by CellChatDB v2; GDF signalling; secreted signaling; KEGG: mmu04350
Tgfbr1+Acvr2b: listed by CellChatDB v2; GDF signalling; secreted signaling; KEGG: mmu04350